MNXR113529: festuclavine:NAD+ oxidoreductase

Reaction: NADH + 6,8-dimethyl-6,7-didehydroergoline + H(+) = festuclavine + NAD(+)
Mass and charge balanced.
Compounds:
- NADH (MNXM10; chebi:57945), C21H27N7O14P2, charge -2, SMILES NC(=O)C1=CN([C@@H]2O[C@H](COP(=O)([O-])OP(=O)([O-])OC[C@H]3O[C@@H](N4C=NC5=C4N=CN=C5N)[C@H](O)[C@@H]3O)[C@@H](O)[C@H]2O)C=CC1
- 6,8-dimethyl-6,7-didehydroergoline (MNXM1100301; chebi:65034), C16H19N2, charge 1, SMILES CC1C=[N+](C)[C@@H]2CC3=CNC4=C3C(=CC=C4)[C@H]2C1
- H(+) (MNXM1; mnx:PROTON), H, charge 1, SMILES [H+]
- festuclavine (MNXM1100300; chebi:65045), C16H21N2, charge 1, SMILES C[C@@H]1C[C@@H]2C3=CC=CC4=C3C(=CN4)C[C@H]2[NH+](C)C1
- NAD(+) (MNXM8; chebi:57540), C21H26N7O14P2, charge -1, SMILES NC(=O)C1=CC=C[N+]([C@@H]2O[C@H](COP(=O)([O-])OP(=O)([O-])OC[C@H]3O[C@@H](N4C=NC5=C4N=CN=C5N)[C@H](O)[C@@H]3O)[C@@H](O)[C@H]2O)=C1
EC numbers: 1.5.1.44 (festuclavine dehydrogenase)

The same reaction in each source database:
- KEGG R10163 (festuclavine:NAD+ oxidoreductase): Festuclavine + NAD+ <=> 6,8-Dimethyl-6,7-didehydroergoline + NADH + H+
- MetaCyc RXN-13478: festuclavine + NAD+ <= 6,8-dimethyl-6,7-didehydroergoline + NADH + H+
- Rhea 34055: festuclavine + NAD(+) = 6,8-dimethyl-6,7-didehydroergoline + NADH + H(+)
- ModelSEED rxn40052 (festuclavine:NAD+ oxidoreductase): NAD + Festuclavine = NADH + H+ + 6,8-Dimethyl-6,7-didehydroergoline
